ILIR1/IL1RAP
Signalling relations curated in SPIKE. Organism: Homo sapiens.
The protein is a necessary part of the interleukin 1 receptor complex which initiates signalling events that result in the activation of interleukin 1-responsive genes

- Complex with members: IL1R1, IL1RAP
- Downstream: ILIR1/IL1RAP activates (+) MYD88 by physical interaction [Bartfai 2003, PMID 12799462]